Organism: Homo sapiens
Source: miRTarBase
Content: experimentally tested microRNA to target interactions; genes are those of the organism named

Weak evidence from HITS-CLIP, PMID 19536157 (28):
ABCD2, ALDH1L2, ARHGEF19, BKGD, CABP4, CAMKV, DERL2, FPR1, FTCD, ITPR2, KBTBD11, LDLRAD4, MBOAT2, MEF2D, MFSD6, MTRF1L, NLRP10, PDLIM5, PIAS2, PLEKHM2, POLR2E, RAB21, SRF, TBL3, TFRC,
TIMCC, TMEM151A, WDR33

Weak evidence from HITS-CLIP, PMID 21572407 (1):
ESYT2

Weak evidence from HITS-CLIP, PMID 23313552 (27):
- WFDC6 (WAP four-disulfide core domain 6)
- SCN2B (sodium voltage-gated channel beta subunit 2)
- SAMD8 (sterile alpha motif domain containing 8)
- UBE2B (ubiquitin conjugating enzyme E2 B)
- HNRNPA1 (heterogeneous nuclear ribonucleoprotein A1)
- GPN2 (GPN-loop GTPase 2)
- ISG20L2 (interferon stimulated exonuclease gene 20 like 2)
- FAM151B (family with sequence similarity 151 member B)
- PGM2L1 (phosphoglucomutase 2 like 1)
- C15orf40 (chromosome 15 open reading frame 40)
- HNRNPA1L2 (heterogeneous nuclear ribonucleoprotein A1 like 2)
- APOL1 (apolipoprotein L1)
- CLPX (caseinolytic mitochondrial matrix peptidase chaperone subunit X)
- FAM153B (family with sequence similarity 153 member B)
- DNAL1 (dynein axonemal light chain 1)
- HPSE (heparanase)
- CREM (cAMP responsive element modulator)
- SNIP1 (Smad nuclear interacting protein 1)
- FEM1A (fem-1 homolog A)
- FANCM (FA complementation group M)
- CNDP1 (carnosine dipeptidase 1)
- PTCHD3 (patched domain containing 3 (gene/pseudogene))
- CRISPLD2 (cysteine rich secretory protein LCCL domain containing 2)
- LGSN (lengsin, lens protein with glutamine synthetase domain)
- ZNF707 (zinc finger protein 707)
- LRRC3C (leucine rich repeat containing 3C)
- ZNF865 (zinc finger protein 865)

Weak evidence from HITS-CLIP, PMID 23824327 (261):
ACAD8, SLC25A45, TLCD2, HS3ST1, E2F2, GATC, LINC02908, TAF13, ACBD7, PPIE, OGFOD1, SPIC, ZNF844, INO80, FAM227A, MARCHF7, TIMM8A, ACO1, NOVA2, WNT2B, SF3B1, TIMM29, PIGO, OCIAD2, CEP135,
MRE11, NOL10, PLPP3, SLC4A1, RBM43, FOXO3, AP3M1, MOB4, GJD3, PEX26, CERS4, ABL2, HMGB1, KCNMB1, FKBP14, LACTB, LAX1, ZNF329, GINS2, GXYLT2, POLQ, NME6, HM13, LATS1, CYCS,
HINFP, RNF157, DSN1, ABLIM1, NAGK, ARSL, PLEKHO1, LRIF1, TGOLN2, PLEKHM3, PCLAF, LSAMP, GTF2H5, DDX51, RPL37, MACC1, SAR1A, CAPZA2, SPIRE2, LCTL, CFAP298, ZMYM1, COMMD2, TCEANC2, RASSF6,
TMEM231, RRP7A, GRK4, ZDHHC15, NQO2, IKZF3, RBM3, ZNF283, SLC31A1, DPP9, ZNF786, ZNF860, RNF19B, SLC7A14, PARD6G, DENND5B, CEACAM5, MED28, SLC7A11, KREMEN1, PURB, RPL7L1, MCM8, KPNA6, TONSL,
ASB16, ZNF106, FKTN, EMC7, TRIM72, LRG1, AP1S3, GTF2H2, TMEM233, GALNT6, GK5, VTA1, NEK9, RSL1D1, ZNF716, CDT1, GRK3, GRM6, LRP10, FRMD8, GBP4, SLC38A9, PRKCA, INTS7, TMEM106B,
WDR12, GTF2H2C, ZNF667, PDE12, EXOG, APTX, H2BC11, CAV2, ZNF573, NPR1, DHTKD1, THAP1, VEZT, SLC1A5, CCBE1, ALDH5A1, FBXO47, TTLL12, RAB19, NSMCE2, SSR1, CRCP, SIRAL2, GALNT17, PNPLA3,
MRPL17, SLC25A37, RILPL1, PRPF38A, ZNF70, SIK2, TMEM78, ZNF677, ZNF566, RNF216, SENP8, RNF11, PHLDA3, SLC25A33, MRM3, POC1A, ICA1L, MYOZ3, SLC30A5, PIWIL1, ZNF551, TACR2, SORD, SP110, NFATC2IP,
IFT38, CSNK1E, PCCB, IMP4, WDR31, FIG4, ZFP30, ALDOA, ZNF91, SLC4A4, SPTY2D1, GNB5, AKIRIN1, PDCD4, GNL3L, STRIP2, ALDH7A1, GOLGA2, ZNF554, SYAP1, KCNQ3, DNMT3A, CEP76, C1orf220, PDE4C,
MPPE1, NT5C2, ARK2C, LRRC58, DCP1A, RNF14, DNAAF10, ARHGAP26, KLHL27, FAM241A, ARL10, OGFOD3, GSR, NMNAT1, KDSR, KCNH6, BACE2, RGS17, PGBD4, ANO7, TAS2R5, LETM2, HSPE1-MOB4, MTCL3, DUXA,
CORO2A, ARHGEF39, MIPOL1, DHODH, CDX2, KIAA0408, SEC23IP, ELOC, SHROOM4, QTMAN, DCTN5, RAD51, MPLKIP, ZNF747, SEPTIN14, ANGEL1, ZNF487, CEP43, KDELR1, ZNF682, PRKX, AGMO, AS3MT, GGPS1, SLC43A2,
LEAP2, C3orf62, DSTYK, ZNF347, MIGA1, PPIC, BRMS1L, SIGLEC9, KARS1, TOP3A, CPM

Weak evidence from HITS-CLIP, PMID 24906430 (7):
DARS2, GMPR, MCTS1, REXO2, RNF149, SYK, TMOD3

Weak evidence from HITS-CLIP, PMID 27418678 (2):
- GJA9 (gap junction protein alpha 9)
- FDFT1 (farnesyl-diphosphate farnesyltransferase 1)

Weak evidence from HITS-CLIP, PMID 28735896 (4):
CEACAM19, CD99L2, ETV3, SLIT1

Weak evidence from PAR-CLIP, PMID 20371350 (8):
- HCFC1 (host cell factor C1)
- MAN2A2 (mannosidase alpha class 2A member 2)
- MKI67 (marker of proliferation Ki-67)
- MRPL19 (mitochondrial ribosomal protein L19)
- QKI (QKI, KH domain containing RNA binding)
- TTC33 (tetratricopeptide repeat domain 33)
- WBP11 (WW domain binding protein 11)
- ZWINT (ZW10 interacting kinetochore protein)

Weak evidence from PAR-CLIP, PMID 21572407 (3):
- RXRA (retinoid X receptor alpha)
- SSH2 (slingshot protein phosphatase 2)
- WDR26 (WD repeat domain 26)

Weak evidence from PAR-CLIP, PMID 22012620 (5):
- BCL2L1 (BCL2 like 1)
- C6orf47 (chromosome 6 open reading frame 47)
- KCNJ12 (potassium inwardly rectifying channel subfamily J member 12)
- RNASEH1 (ribonuclease H1)
- TM7SF3 (transmembrane 7 superfamily member 3)

Weak evidence from PAR-CLIP, PMID 22100165 (2):
- LINC02872 (long independently transcribed non-coding RNA 2872)
- ARFGEF1 (ARF guanine nucleotide exchange factor 1)

Weak evidence from PAR-CLIP, PMID 22291592 (5):
- DNAJC30 (DnaJ heat shock protein family (Hsp40) member C30)
- MC2R (melanocortin 2 receptor)
- MFAP3 (microfibril associated protein 3)
- TMEM81 (transmembrane protein 81)
- VTI1B (vesicle transport through interaction with t-SNAREs 1B)

Weak evidence from PAR-CLIP, PMID 23446348 (6):
- CCDC86 (coiled-coil domain containing 86)
- ZNF354B (zinc finger protein 354B)
- RPS4X (ribosomal protein S4 X-linked)
- CAPZA1 (capping actin protein of muscle Z-line subunit alpha 1)
- NUP93 (nucleoporin 93)
- IL6R (interleukin 6 receptor)

Weak evidence from PAR-CLIP, PMID 23592263 (15):
CES2 CRTC2 CTNS G3BP1 KCTD20 PALS1 SIN3B SLC26A2 SORCS2 TM4SF5 TNFSF9 UQCR11 YY1 ZNF556 ZNF689

Weak evidence from PAR-CLIP, PMID 23708386 (2):
EMX2, CHST12

Weak evidence from PAR-CLIP, PMID 26701625 (10):
PBX1, ZSWIM4, TPI1, SLC16A3, NUP98, TNPO2, RGP1, STK11, HMGA1, SH2D5

Weak evidence from PAR-CLIP, PMID 27292025 (79):
- BMPR1A (bone morphogenetic protein receptor type 1A)
- GTF3C6 (general transcription factor IIIC subunit 6)
- AOPEP (aminopeptidase O (putative))
- KNSTRN (kinetochore localized astrin (SPAG5) binding protein)
- SLC28A2 (solute carrier family 28 member 2)
- CFAP68 (cilia and flagella associated protein 68)
- RAPGEF1 (Rap guanine nucleotide exchange factor 1)
- GJC1 (gap junction protein gamma 1)
- PROSER2 (proline and serine rich 2)
- PCNX2 (pecanex 2)
- TLR10 (toll like receptor 10)
- RABGAP1L (RAB GTPase activating protein 1 like)
- ZFP14 (ZFP14 zinc finger protein)
- MED29 (mediator complex subunit 29)
- GMEB1 (glucocorticoid modulatory element binding protein 1)
- WIPF2 (WAS/WASL interacting protein family member 2)
- ZNF623 (zinc finger protein 623)
- RABL3 (RAB, member of RAS oncogene family like 3)
- ADD1 (adducin 1)
- CLDN16 (claudin 16)
- ETFDH (electron transfer flavoprotein dehydrogenase)
- RRP36 (ribosomal RNA processing 36)
- GABPB2 (GA binding protein transcription factor subunit beta 2)
- SPNS3 (SPNS lysolipid transporter 3, sphingosine-1-phosphate (putative))
- SLC25A15 (solute carrier family 25 member 15)
- NUP42 (nucleoporin 42)
- METTL2B (methyltransferase 2B, tRNA N3-cytidine)
- TTC9C (tetratricopeptide repeat domain 9C)
- KLHL36 (kelch like family member 36)
- STPG1 (sperm tail PG-rich repeat containing 1)
- ERCC6L2 (ERCC excision repair 6 like 2)
- BAIAP2L1 (BAR/IMD domain containing adaptor protein 2 like 1)
- CNNM1 (cyclin and CBS domain divalent metal cation transport mediator 1)
- SEC22A (SEC22 homolog A, vesicle trafficking protein)
- PALM2AKAP2 (PALM2 and AKAP2 fusion)
- IL17RD (interleukin 17 receptor D)
- AGO4 (argonaute RISC component 4)
- CKS1B (CDC28 protein kinase regulatory subunit 1B)
- SPPL2A (signal peptide peptidase like 2A)
- DNASE2 (deoxyribonuclease 2, lysosomal)
- MRNIP (MRN complex interacting protein)
- CLNK (cytokine dependent hematopoietic cell linker)
- TXK (TXK tyrosine kinase)
- C11orf98 (chromosome 11 open reading frame 98)
- TIGD2 (tigger transposable element derived 2)
- LMAN2L (lectin, mannose binding 2 like)
- TPMT (thiopurine S-methyltransferase)
- CENPI (centromere protein I)
- ITGA2 (integrin subunit alpha 2)
- NCOA7 (nuclear receptor coactivator 7)
- ABCG8 (ATP binding cassette subfamily G member 8)
- TOR1AIP1 (torsin 1A interacting protein 1)
- SGO1 (shugoshin 1)
- MARVELD3 (MARVEL domain containing 3)
- AGTPBP1 (ATP/GTP binding carboxypeptidase 1)
- SPIB (Spi-B transcription factor)
- ECHDC3 (enoyl-CoA hydratase domain containing 3)
- MSRB2 (methionine sulfoxide reductase B2)
- TIPE1 (TNF alpha induced protein 8 like 1)
- IFT22 (intraflagellar transport 22)
- TIGAR (TP53 induced glycolysis regulatory phosphatase)
- RERE (arginine-glutamic acid dipeptide repeats)
- TMEM154 (transmembrane protein 154)
- LINC01560 (long independently transcribed non-coding RNA 1560)
- THAP6 (THAP domain containing 6)
- GPN1 (GPN-loop GTPase 1)
- ZBTB3 (zinc finger and BTB domain containing 3)
- MINDY1 (MINDY lysine 48 deubiquitinase 1)
- CLPB (ClpB family mitochondrial disaggregase)
- CDC14B (cell division cycle 14B)
- ARFGEF3 (ARFGEF family member 3)
- UGGT2 (UDP-glucose glycoprotein glucosyltransferase 2)
- ANKRD62 (ankyrin repeat domain 62)
- FCAR (Fc alpha receptor)
- SAMHD1 (SAM and HD domain containing deoxynucleoside triphosphate triphosphohydrolase 1)
- CENPM (centromere protein M)
- RFC2 (replication factor C subunit 2)
- EID2B (EP300 interacting inhibitor of differentiation 2B)
- KIF3A (kinesin family member 3A)

microRNA: hsa-miR-6727-3p
